RIPK2 (receptor-interacting serine-threonine kinase 2)
Signalling relations curated in SPIKE. Organism: Homo sapiens.

- Member of: NOD1-RIPK2 (complex)
- Upstream: NFkB activates (+) RIPK2 by transcription regulation. Based on computational promoter analysis and induction by LPS treatment
- Upstream: ATM regulates (effect not stated) RIPK2 by phosphorylation [Matsuoka 2007, PMID 17525332]
- Downstream: RIPK2 activates (+) BCL10 by phosphorylation [Ruefli-Brasse 2004, PMID 14638696] [Zhou 2000, PMID 10825200] [Zhou 2004, PMID 14695475]
- Interacts with: TUBB [PMID 14743216]; MYH10 (Y2H) [PMID 14743216, 17145710]; GEMIN4 (Y2H) [PMID 14743216, 17145710]; HSP90AA1 (Y2H) [PMID 14743216, 17145710]; RIPK2 [PMID 14743216]; RIPK2 [PMID 14743216]; TUBB4A (IP) [PMID 14743216]; NOD1 (IP) [PMID 10329646, 16189514]; HSPA2 (Y2H) [PMID 14743216, 17145710]; CFLAR (IP) [PMID 16189514]; VDAC1 (Y2H) [PMID 17145710]; VIM (Y2H) [PMID 14743216, 17145710]; UBE2I (IP) [PMID 16189514, 16713569]; CALM3 (IP) [PMID 14743216]; KCTD12 (Y2H) [PMID 17145710, 17353931]; FABP5 (Y2H) [PMID 17145710]; HADHB (Y2H) [PMID 14743216, 17145710]; HSPA1L (Y2H) [PMID 14743216, 17145710]; BIRC2 (IP) [PMID 16189514]; PSMB5 (Y2H) [PMID 17145710, 17353931]; RPS14 (Y2H) [PMID 17145710, 17353931]; RPL38 (Y2H) [PMID 17145710, 17353931]; ACTG1 [PMID 14743216]; TNFRSF1A (IP) [PMID 16189514]; TRAF5 (IP) [PMID 16189514]
- Interacts with: TRAF6 (IP) [PMID 16189514]; TRAF1 (IP) [PMID 9705938, 16713569]; TRAF2 (IP) [PMID 9705938, 16713569]; HNRNPA3 (IP) [PMID 17353931]; TUBA3C (Y2H) [PMID 14743216, 17145710]; ATP5F1D (Y2H) [PMID 17145710]; CD40 (IP) [PMID 16189514]; HSPA8 (Y2H) [PMID 14743216, 17145710]; MYO1D (Y2H) [PMID 14743216, 17145710]; MYH9 (Y2H) [PMID 14743216, 17145710]; SIL1 (IP) [PMID 17353931]; IKBKG (IP) [PMID 10880512, 16189514]; PHB2 (Y2H) [PMID 17145710, 17353931]; ENO1 (Y2H) [PMID 14743216, 17145710]; HSPA6 (Y2H) [PMID 14743216, 17145710]; EZR (Y2H) [PMID 17145710, 17353931]; ACTB (Y2H) [PMID 17145710]; BCL10 [PMID 14638696]; PSMA6 (Y2H) [PMID 17145710, 17353931]; TUBB2B (Y2H) [PMID 14743216, 17145710]; KIF14 (Y2H) [PMID 17145710, 17353931]; HSPA1A (Y2H) [PMID 14743216, 17145710]; SNAP91 [PMID 14743216]; GXYLT1 (Y2H) [PMID 17145710, 17353931]; PSMA7 (Y2H) [PMID 17145710, 17353931]
- Interacts with: GAPDH (Y2H) [PMID 14743216, 17145710]; PCMT1 (Y2H) [PMID 17145710]; ECHS1 (Y2H) [PMID 17145710]; CASP1 [PMID 9705938]; NOD2 [PMID 11087742]; NFATC2 (Y2H) [PMID 17145710, 17353931]